Relations of Homo sapiens RPA4 in Comparative Toxicogenomics Database, through Pathway Commons

RPA4 is affected by N(alpha)-methyl-L-tryptophan [PMID 31054353]; S-(1,2-dichlorovinyl)-L-cysteine [PMID 35811015]; butanal [PMID 30002397]; chromium(6+) [PMID 27793765]; heptanal [PMID 30002397]; hexanal [PMID 30002397]; lipopolysaccharide [PMID 35811015]; nonanal [PMID 30002397]; octanal [PMID 30002397]; ozone [PMID 35430440]; pentanal [PMID 30002397]; propanal [PMID 30002397]; silicon dioxide [PMID 25895662].